Stat6: innate immunity interactions
Curated in InnateDB. Organism: Mus musculus.

- Arg1 interacts with Stat6 (physical association; Arg1 dna). unspecified method, PMID 15922518; electrophoretic mobility supershift assay, macrophage, ascites, PMID 15922518
- Bax physically interacts with Stat6 (physical interaction; Bax dna). chromatin immunoprecipitation assays, mast cell, bone marrow, PMID 12244176
- Bcl2 physically interacts with Stat6 (physical interaction; Bcl2 dna). chromatin immunoprecipitation assays, mast cell, bone marrow, PMID 12244176
- Ccl17 physically interacts with Stat6 (physical interaction; Ccl17 dna). chromatin immunoprecipitation assays, macrophage, bone marrow, PMID 17134490; electrophoretic mobility supershift assay, macrophage, bone marrow, PMID 17134490
- Complex of 3 interactors (physical association). anti bait coimmunoprecipitation, fibroblast, embryo, PMID 22000020
- Crebbp physically interacts with Stat6 (physical interaction). coimmunoprecipitation, pro-B cell, peripheral blood, PMID 10373589
- Gata3 interacts with Stat6 (physical association; Gata3 dna). chromatin immunoprecipitation assay, T-helper 2 cell, spleen, PMID 20620946
- Il10 interacts with Stat6 (physical association; Il10 dna). chromatin immunoprecipitation assay, T-helper 2 cell, spleen, PMID 20620946
- Il24 interacts with Stat6 (physical association; Il24 dna). chromatin immunoprecipitation assay, T-helper 2 cell, spleen, PMID 20620946
- Il4 interacts with Stat6 (physical association; Il4 dna). chromatin immunoprecipitation assay, T-helper 2 cell, spleen, PMID 20620946
- Il4 physically interacts with Stat6 (physical interaction; Il4 dna). chromatin immunoprecipitation assays, mast cell, bone marrow, PMID 12244176
- Irf1 interacts with Stat6 (physical association; Irf1 dna). unspecified method, PMID 11342426; electrophoretic mobility supershift assay, macrophage, ascites, PMID 19556165
- Irf1 physically interacts with Stat6 (physical interaction). affinity chromatography technology, B cell, B-lymphocyte, PMID 8683142
- Litaf physically interacts with Stat6 (physical interaction). coimmunoprecipitation, macrophage, PMID 15793005
- Nr3c1 interacts with Stat6 (physical association). anti bait coimmunoprecipitation, T cell, T-lymphocyte cell line, PMID 11150515
- Retnla physically interacts with Stat6 (physical interaction; Retnla dna). electrophoretic mobility supershift assay, bone marrow cell line, PMID 12574343
- Stat6 interacts with Il4ra (physical association; Il4ra dna). chromatin immunoprecipitation assay, T-helper 2 cell, spleen, PMID 20620946
- Stat6 interacts with Il9 (physical association; Il9 dna). chromatin immunoprecipitation array, T-helper 9 cell, spleen, PMID 24550509
- Stat6 interacts with Muc5ac (physical association; Muc5ac dna). chromatin immunoprecipitation assay, lung, PMID 28205598
- Stat6 interacts with Plcd1 (physical association; Plcd1 dna). chromatin immunoprecipitation assay, T-helper 2 cell, spleen, PMID 20620946
- Stat6 interacts with Socs3 (physical association; Socs3 dna). chromatin immunoprecipitation assay, T-helper 2 cell, spleen, PMID 20620946
- Stat6 physically interacts with Ncoa3 (physical interaction). anti tag coimmunoprecipitation, kidney cell line, PMID 15145939
- Stat6 physically interacts with Stat6 (physical interaction). two hybrid, PMID 14704793; two hybrid, PMID 20211142; cross-linking study, PMID 8085155